# MASTL
Type: protein
Organism: Homo sapiens
Identifier: Q96GX5
Protein name: Serine/threonine-protein kinase greatwall

Curated causal relations that act on it:
- AKT1 (RAC-alpha serine/threonine-protein kinase) up-regulates the activity of MASTL by phosphorylation at Thr299 (QSRKRLAtSSASSQS).
  Evidence (PMID 32123010; Homo sapiens, HEK-293T cell): Here, we report that AKT phosphorylates MASTL at residue T299, which plays a critical role in its activation.
- CDK1 (Cyclin-dependent kinase 1) up-regulates the activity of MASTL by phosphorylation at Thr207 (PRQDYSRtPGQVLSL), Thr194 (NMMDILTtPSMAKPR).
  Evidence (PMID 22354989; Xenopus laevis): We propose a model in which the initiating event for Gwl activation is phosphorylation by MPF of the proline-directed sites T193 and T206 in the presumptive activation loop
- CyclinA2/CDK2 (complex: CCNA2, CDK2) up-regulates the activity of MASTL by phosphorylation at Thr194 (NMMDILTtPSMAKPR).
  Evidence (PMID 24391510; Homo sapiens, HEK-293T cell): We demonstrate that PP2A/B55 is required for Gwl dephosphorylation at the essential Cdk site Thr194.Gwl phosphorylation by CycA/Cdk2 in vitro. Flag WT and Thr194A Gwl was transiently expressed and purified from asynchronous HEK 293T cells and incubated with recombinant CycA/Cdk2, following treatment with alkaline phosphatase (aPh) in the indicated samples. The proteins were analysed by immuno-blotting with anti-Gwl and Gwl pThr194 antibodies
- CyclinB/CDK1 (complex: CDK1, CCNB1) up-regulates the activity of MASTL by phosphorylation at Thr207 (PRQDYSRtPGQVLSL), Thr194 (NMMDILTtPSMAKPR).
  Evidence (PMID 22354989; Xenopus laevis): We propose a model in which the initiating event for Gwl activation is phosphorylation by MPF of the proline-directed sites T193 and T206 in the presumptive activation loop
- MASTL (Serine/threonine-protein kinase greatwall) up-regulates the activity of MASTL by phosphorylation at Ser875 (TAQHLTVsGFSL); regulator modified by phosphorylation:Thr194;Thr207.
  Evidence (PMID 22354989; Xenopus laevis): After this priming step, Gwl can intramolecularly phosphorylate its C-terminal tail at pS883; this site probably plays a role similar to that of the tail/Z motif of other AGC kinases.
- CTDP1 (RNA polymerase II subunit A C-terminal domain phosphatase) down-regulates the activity of MASTL by dephosphorylation at Ser453 (NFELVDSsPCKKIIQ), Ser90 (DALALSKsPFIVHLY).
  Evidence (PMID 26653855; Homo sapiens): Taken together, these data suggest that Fcp1 bound and dephosphorylated Gwl at S90 and S453, and possibly at other Cdk1 dependent sites, during mitosis exit and that Fcp1 catalyzed dephosphorylation lowered Gwl activity towards Ensa and ARPP19, allowing PP2A-B55 to autoactivate. Together, these data indicate that Fcp1 dependent dephosphorylation greatly reduces S67-Ensa kinase activity of Gwl and that, downstream inactivation of Cdk1, Fcp1 deficit substantially blunts inactivation of Gwl.
- PP2CA_R1A_R2A (complex: PPP2R1A, PPP2R2A, PPP2CA) down-regulates the activity of MASTL by dephosphorylation at Thr194 (NMMDILTtPSMAKPR).
  Evidence (PMID 24391510; Homo sapiens, HEK-293T cell): We demonstrate that PP2A/B55 is required for Gwl dephosphorylation at the essential Cdk site Thr194.Gwl phosphorylation by CycA/Cdk2 in vitro. Flag WT and Thr194A Gwl was transiently expressed and purified from asynchronous HEK 293T cells and incubated with recombinant CycA/Cdk2, following treatment with alkaline phosphatase (aPh) in the indicated samples. The proteins were analysed by immuno-blotting with anti-Gwl and Gwl pThr194 antibodies